An enzyme

## Reaction
UDP-N-acetyl-alpha-D-galactosamine + 3-O-[N-acetyl-beta-D-glucosaminyl-(1->4)-alpha-D-mannosyl]-L-threonyl-[protein] = UDP + 3-O-[N-acetyl-beta-D-galactosaminyl-(1->3)-N-acetyl-beta-D-glucosaminyl-(1->4)-alpha-D-mannosyl]-L-threonyl-[protein]

## Reactions in KEGG
UDP-N-acetyl-D-galactosamine + G00025 <=> UDP + G13023 (R07614)
3-O-[N-Acetyl-beta-D-glucosaminyl-(1->4)-alpha-D-mannosyl]-L-threonyl-[protein] + UDP-N-acetyl-D-galactosamine <=> 3-O-[N-Acetyl-beta-D-galactosaminyl-(1->3)-N-acetyl-beta-D-glucosaminyl-(1->4)-alpha-D-mannosyl]-L-threonyl-[protein] + UDP (R10620)
G13087 + UDP-N-acetyl-D-galactosamine <=> O-mannose core M3 + UDP (R12292)

## Substrates
UDP-N-acetyl-alpha-D-galactosamine; 3-O-[N-acetyl-beta-D-glucosaminyl-(1->4)-alpha-D-mannosyl]-L-threonyl-[protein]

## Products
UDP; 3-O-[N-acetyl-beta-D-galactosaminyl-(1->3)-N-acetyl-beta-D-glucosaminyl-(1->4)-alpha-D-mannosyl]-L-threonyl-[protein]

## Pathways
Mannose type O-glycan biosynthesis (map00515)
Metabolic pathways (map01100)

This enzyme is protein O-mannose beta-1,3-N-acetylgalactosaminyltransferase.
EC 2.4.1.313
Class: Transferases > Glycosyltransferases > Hexosyltransferases
Systematic name: UDP-N-acetyl-alpha-D-galactosamine:N-acetyl-beta-D-glucosaminyl-(1->4)-alpha-D-mannosyl-threonyl-[protein] 3-beta-N-acetyl-D-galactosaminyltransferase
Also called: B3GALNT2

## Comment
The human protein is specific for UDP-N-acetyl-alpha-D-galactosamine as donor [1]. The enzyme is involved in the formation of a phosphorylated trisaccharide on a threonine residue of alpha-dystroglycan, an extracellular peripheral glycoprotein that acts as a receptor for extracellular matrix proteins containing laminin-G domains.

## Orthologs
beta-1,3-N-acetylgalactosaminyltransferase 2 (B3GALNT2, K09654): human B3GALNT2

## History
EC 2.4.1.313 created 2013

## References
Hiruma T et al. A novel human beta1,3-N-acetylgalactosaminyltransferase that synthesizes a unique carbohydrate structure, GalNAcbeta1-3GlcNAc. J Biol Chem 279:14087-95 (2004) PMID:14724282
Yoshida-Moriguchi T et al. SGK196 is a glycosylation-specific O-mannose kinase required for dystroglycan function. Science 341:896-9 (2013) PMID:23929950
